Pralidoxime Compounds
Homo sapiens, Comparative Toxicogenomics Database, MeSH D011220

Interactions in context:
- Pralidoxime Compounds analog inhibits the reaction [VX-agent results in decreased activity of ACHE protein] (PMID 27129421)
- Pralidoxime Compounds inhibits the reaction [cyclohexyl methylphosphonofluoridate results in decreased activity of ACHE protein] (PMID 18555982, 27129421)
- Pralidoxime Compounds inhibits the reaction [Sarin results in decreased activity of ACHE protein] (PMID 27129421)
- Pralidoxime Compounds inhibits the reaction [S-(N,N-diethylaminoethyl) isobutyl methylphosphothiolate results in decreased activity of ACHE protein] (PMID 18555982)
- Pralidoxime Compounds inhibits the reaction [Soman results in decreased activity of ACHE protein] (PMID 18555982, 27129421)
